EC 3.2.1.191: ginsenosidase type III (BRENDA)
BRENDA pathways: ginsenoside metabolism
MetaCyc pathways: ginsenoside degradation I; ginsenoside degradation III

An, D.S.; Cui, C.H.; Lee, H.G.; Wang, L.; Kim, S.C.; Lee, S.T.; Jin, F.; Yu, H.; Chin, Y.W.; Lee, H.K.; Im, W.T.; Kim, S.G. Identification and characterization of a novel Terrabacter ginsenosidimutans sp. nov. beta-glucosidase that transforms ginsenoside Rb1 into the rare gypenosides XVII and LXXV (2010), Appl. Environ. Microbiol., 76, 5827-5836.
Organisms: Terrabacter ginsenosidimutans
Protein: bgpA (D2KAT1)
Substrates and products: 2-nitrophenyl beta-D-glucopyranoside + H2O -> 2-nitrophenol + D-glucopyranose; 4-nitrophenyl beta-D-glucopyranoside + H2O -> 4-nitrophenol + D-glucopyranose; ginsenoside Rb1 + H2O -> gypenoside XVII + D-glucopyranose (hydrolysis of 3-O-beta-D-(1->2)-glucopyranosyl bond); gypenoside XVII + H2O -> gypenoside LXXV + D-glucopyranose (hydrolysis of 3-O-beta-D-glucopyranosyl bond)
Metals and ions: the enzyme does not require Mg2+, Mn2+, Co2+, Zn2+, Ca2+, or Cu2+ for activity
Inhibitors (-): Hg2+ (10 mM, complete inhibition)
KM: 0.14 mM for ginsenoside Rb1 (pH 7.0, 37°C); 4.2 mM for 4-nitrophenyl beta-D-glucopyranoside (pH 7.0, 37°C)
Subunits: trimer (3 * 70000, SDS-PAGE); trimer (3 * 71140, SDS-PAGE)
Molecular weight: 70000 Da (3 * 70000, SDS-PAGE); 71140 Da (3 * 71140, SDS-PAGE); 193000 Da (gel filtration)
pH optimum: 7 (in both sodium phosphate and McIlvaine buffers)
pH range: 6-8 (the enzyme retains over 82% of its optimal activity between pH values 6.0 and 8.0. It exhibits residual activity at pH 5.0, 9.0, and 10.0, and it shows no activity at pH 4.0)
Temperature optimum: 37 °C (assay at); 45 °C
Thermal stability: 37 °C (the enzyme is stable at temperatures lower than 37°C); 45 °C (about 32% of the activity is lost after incubation at 45°C for 30 min)
Cloning: expression in Escherichia coli
Names used: bgpA

Jin, X.F.; Yu, H.S.; Wang, D.M.; Liu, T.Q.; Liu, C.Y.; An, D.S.; Im, W.T.; Kim, S.G.; Jin, F.X. Kinetics of a cloned special ginsenosidase hydrolyzing 3-O-glucoside of multi-protopanaxadiol-type ginsenosides, named ginsenosidase type III (2012), J. Microbiol. Biotechnol., 22, 343-351.
Organisms: Terrabacter ginsenosidimutans
Protein: bgpA (D2KAT1)
Reaction and mechanism: a protopanaxadiol-type ginsenoside with two glucosyl residues at position 3 + 2 H2O = a protopanaxadiol-type ginsenoside with no glycosidic modification at position 3 + 2 D-glucopyranose (overall reaction)
Substrates and products: ginsenoside C-Mc1 + H2O -> ginsenoside C-Mc + D-glucopyranose (hydrolysis of 3-O-beta-D-glucopyranosyl bond); ginsenoside C-Mx1 + H2O -> ginsenoside C-Mx + D-glucopyranose (hydrolysis of 3-O-beta-D-glucopyranosyl bond); ginsenoside C-O + H2O -> ginsenoside C-Y + D-glucopyranose (hydrolysis of 3-O-beta-D-glucopyranosyl bond); ginsenoside F2 + H2O -> ginsenoside C-K + D-glucopyranose (hydrolysis of 3-O-beta-D-glucopyranosyl bond); ginsenoside Rb1 + H2O -> gypenoside XVII + D-glucopyranose (hydrolysis of 3-O-beta-D-(1->2)-glucopyranosyl); ginsenoside Rb2 + H2O -> ginsenoside C-O + D-glucopyranose (hydrolysis of 3-O-beta-D-(1->2)-glucopyranosyl); ginsenoside Rb3 + H2O -> ginsenoside C-Mx1 + D-glucopyranose (hydrolysis of 3-O-beta-D-(1->2)-glucopyranosyl bond); ginsenoside Rc + H2O -> ginsenoside C-Mc1 + D-glucopyranose (hydrolysis of 3-O-beta-D-(1->2)-glucopyranosyl bond); ginsenoside Rd + H2O -> ginsenoside F2 + D-glucopyranose (hydrolysis of 3-O-beta-D-(1->2)-glucopyranosyl bond); ginsenoside Rg3(S) + H2O -> ginsenoside Rh2(S) + D-glucopyranose (hydrolysis of 3-O-beta-D-(1->2)-glucopyranosyl bond); ginsenoside Rh2(S) + H2O -> protopanaxadiol aglycone + D-glucopyranose (hydrolysis of 3-O-beta-D-glucopyranosyl bond); gypenoside XVII + H2O -> gypenoside LXXV + D-glucopyranose (hydrolysis of 3-O-beta-D-glucopyranosyl); the enzyme is able to hydrolyse 3-O-glucoside of multi-protopanaxadiol-type ginsenosides. Similarly, the enzyme can hydrolyse the glucopyranosyls linked to the 3-O-position of Rb2, Rc, Rd, Rb3, and Rg3
KM: 3.85 mM for ginsenoside Rc (pH 7.0, 40°C); 4.08 mM for ginsenoside Rb1 (pH 7.0, 40°C); 8.85 mM for ginsenoside Rb3 (pH 7.0, 40°C); 9.09 mM for ginsenoside Rb2 (pH 7.0, 40°C); 9.7 mM for ginsenoside Rg3(S) (pH 7.0, 40°C); 11.4 mM for ginsenoside Rd (pH 7.0, 40°C); 12.9 mM for ginsenoside F2 (pH 7.0, 40°C)
Subunits: x * 72000, SDS-PAGE; x * 71140, calculated from sequence
Molecular weight: 71140 Da (x * 71140, calculated from sequence); 72000 Da (x * 72000, SDS-PAGE)
pH optimum: 7 (assay at)
Temperature optimum: 40 °C (assay at)
Cloning: expression in Escherichia coli
Names used: 3-O-multi-glycoside ginsenosidase; bgpA

Shin, K.C.; Hong, S.H.; Seo, M.J.; Oh, D.K. An amino acid at position 512 in beta-glucosidase from Clavibacter michiganensis determines the regioselectivity for hydrolyzing gypenoside XVII (2015), Appl. Microbiol. Biotechnol., 99, 7987-7996 .
Organisms: Clavibacter michiganensis, Clavibacter michiganensis DSM 46364
Natural substrates and products: ginsenoside C-Mc1 + H2O -> ginsenoside C-Mc + D-glucopyranose [Clavibacter michiganensis]; ginsenoside C-O + H2O -> ginsenoside C-Y + D-glucopyranose [Clavibacter michiganensis]; ginsenoside F2 + H2O -> ginsenoside C-K + D-glucopyranose [Clavibacter michiganensis]; ginsenoside Rb1 + H2O -> gypenoside XVII + D-glucopyranose [Clavibacter michiganensis]; ginsenoside Rb1 + H2O -> gypenoside XVII + ? [Clavibacter michiganensis]; ginsenoside Rb2 + H2O -> ginsenoside C-O + D-glucopyranose [Clavibacter michiganensis]; ginsenoside Rc + H2O -> ginsenoside C-Mc1 + D-glucopyranose [Clavibacter michiganensis]; ginsenoside Rd + H2O -> ginsenoside F2 + D-glucopyranose [Clavibacter michiganensis]; ginsenoside Rg3 + H2O -> ginsenoside Rh2 + D-glucopyranose [Clavibacter michiganensis]; ginsenoside Rh2 + H2O -> protopanaxadiol aglycone + D-glucopyranose [Clavibacter michiganensis]; gypenoside LXXV + H2O -> ginsenoside C-K + D-glucopyranose [Clavibacter michiganensis]; gypenoside XVII + H2O -> gypenoside LXXV + D-glucose [Clavibacter michiganensis]; the specific activity of beta-glucosidase from Clavibacter michiganensis for the PPD-type ginsenosides as substrates followed the order Rb2 > Rd > Rc > Rg3 > Rb1 > compound O (C-O) > compound Mc1 (C-Mc1) > GypXVII > F2 > Rh2 > gypenside LXXV (GypLXXV) and the products of which are C-O, F2, C-Mc1, Rh2, GypXVII, compound Y (C-Y), compound Mc (C-Mc), GypLXXV, compound K (C-K), APPD, and C-K, respectively. The specific activity of beta-glucosidase from Clavibacter michiganensis for the PPT-type ginsenosides as substrates follows the order Rf > Rh1 > Rg1 and the products of which are Rh1, APPT, and F1, respectively [Clavibacter michiganensis]
Substrates and products: gypenoside LXXV + H2O -> ginsenoside C-K + D-glucopyranose (GypLXXV, low activity) [Clavibacter michiganensis]; gypenoside XVII + H2O -> gypenoside LXXV + D-glucose (GypXVI, enzyme mutants W512A and W512K hydrolyze the inner glucose linked to the C-3 position and the outer glucose linked to the C-20 position of GypXVII to produce GypLXXV and F2. W512R hydrolyzes only the outer glucose linked to the C-20 position of GypXVII to produce F2. Mutants W512E and W512D exhibit no activity for GypXVII) [Clavibacter michiganensis]; recombinant beta-glucosidase from Clavibacter michiganensis specifically hydrolyzes the outer and inner glucose linked to the C-3 position in protopanaxadiol (PPD)-type ginsenosides (EC 3.2.1.191) and the C-6 position in protopanaxatriol (PPT)-type ginsenosides (EC 3.2.1.194) except for the hydrolysis of gypenoside LXXV (GypLXXV). The enzyme converts gypenoside XVII (GypXVII) to GypLXXV by hydrolyzing the inner glucose linked to the C-3 position [Clavibacter michiganensis]
KM: 0.18 mM for ginsenoside Rb1 (pH 7.5, 35°C, recombinant wild-type enzyme) [Clavibacter michiganensis]; 0.2 mM for ginsenoside Rb1 (pH 7.5, 35°C, recombinant mutant W512A) [Clavibacter michiganensis]; 0.21 mM for ginsenoside Rb1 (pH 7.5, 35°C, recombinant mutant W512R) [Clavibacter michiganensis]; 0.32 mM for gypenoside XVII (pH 7.5, 35°C, recombinant mutant W512R) [Clavibacter michiganensis]; 0.43 mM for gypenoside XVII (pH 7.5, 35°C, recombinant mutant W512A) [Clavibacter michiganensis]; 0.46 mM for ginsenoside Rb1 (pH 7.5, 35°C, recombinant mutant W512E) [Clavibacter michiganensis]; 0.62 mM for gypenoside XVII (pH 7.5, 35°C, recombinant wild-type enzyme) [Clavibacter michiganensis]
kcat: 9 s-1 for gypenoside XVII (pH 7.5, 35°C, recombinant mutant W512A) [Clavibacter michiganensis]; 9 s-1 for gypenoside XVII (pH 7.5, 35°C, recombinant mutant W512R) [Clavibacter michiganensis]; 22 s-1 for gypenoside XVII (pH 7.5, 35°C, recombinant wild-type enzyme) [Clavibacter michiganensis]; 343 s-1 for ginsenoside Rb1 (pH 7.5, 35°C, recombinant mutant W512R) [Clavibacter michiganensis]; 795 s-1 for ginsenoside Rb1 (pH 7.5, 35°C, recombinant mutant W512A) [Clavibacter michiganensis]; 1025 s-1 for ginsenoside Rb1 (pH 7.5, 35°C, recombinant wild-type enzyme) [Clavibacter michiganensis]; 1151 s-1 for ginsenoside Rb1 (pH 7.5, 35°C, recombinant mutant W512E) [Clavibacter michiganensis]
kcat/KM: 20.9 mM-1 s-1 for gypenoside XVII (pH 7.5, 35°C, recombinant mutant W512A) [Clavibacter michiganensis]; 28.125 mM-1 s-1 for gypenoside XVII (pH 7.5, 35°C, recombinant mutant W512R) [Clavibacter michiganensis]; 35.5 mM-1 s-1 for gypenoside XVII (pH 7.5, 35°C, recombinant wild-type enzyme) [Clavibacter michiganensis]; 1633 mM-1 s-1 for ginsenoside Rb1 (pH 7.5, 35°C, recombinant mutant W512R) [Clavibacter michiganensis]; 2502 mM-1 s-1 for ginsenoside Rb1 (pH 7.5, 35°C, recombinant mutant W512E) [Clavibacter michiganensis]; 3975 mM-1 s-1 for ginsenoside Rb1 (pH 7.5, 35°C, recombinant mutant W512A) [Clavibacter michiganensis]; 5694 mM-1 s-1 for ginsenoside Rb1 (pH 7.5, 35°C, recombinant wild-type enzyme) [Clavibacter michiganensis]
Specific activity: 0.0136 µmol/min/mg (recombinant mutant W512K, pH 7.5, 35°C, substrate gypenoside XVII) [Clavibacter michiganensis]; 0.0196 µmol/min/mg (recombinant mutant W512A, pH 7.5, 35°C, substrate gypenoside XVII) [Clavibacter michiganensis]; 0.0204 µmol/min/mg (recombinant mutant H238A, pH 7.5, 35°C, substrate gypenoside XVII) [Clavibacter michiganensis]; 0.0273 µmol/min/mg (recombinant mutant R131A, pH 7.5, 35°C, substrate gypenoside XVII) [Clavibacter michiganensis]; 0.0326 µmol/min/mg (recombinant mutant L509A, pH 7.5, 35°C, substrate gypenoside XVII) [Clavibacter michiganensis]; 0.0333 µmol/min/mg (recombinant mutant W512R, pH 7.5, 35°C, substrate gypenoside XVII) [Clavibacter michiganensis]; 0.0335 µmol/min/mg (recombinant mutant R199A, pH 7.5, 35°C, substrate gypenoside XVII) [Clavibacter michiganensis]; 0.0348 µmol/min/mg (recombinant mutant E332A, pH 7.5, 35°C, substrate gypenoside XVII) [Clavibacter michiganensis]; 0.0354 µmol/min/mg (recombinant mutant E83A, pH 7.5, 35°C, substrate gypenoside XVII) [Clavibacter michiganensis]; 0.0421 µmol/min/mg (recombinant wild-type enzyme, pH 7.5, 35°C, substrate gypenoside XVII) [Clavibacter michiganensis]; 0.0647 µmol/min/mg (recombinant mutant W512F, pH 7.5, 35°C, substrate gypenoside XVII) [Clavibacter michiganensis]; 1.173 µmol/min/mg (recombinant mutant W512K, pH 7.5, 35°C, substrate ginsenoside Rb1) [Clavibacter michiganensis]; 1.248 µmol/min/mg (recombinant mutant W512D, pH 7.5, 35°C, substrate ginsenoside Rb1) [Clavibacter michiganensis]; 1.474 µmol/min/mg (recombinant mutant W512R, pH 7.5, 35°C, substrate ginsenoside Rb1) [Clavibacter michiganensis]; 1.665 µmol/min/mg (recombinant mutant H238A, pH 7.5, 35°C, substrate ginsenoside Rb1) [Clavibacter michiganensis]; 1.896 µmol/min/mg (recombinant mutant R131A, pH 7.5, 35°C, substrate ginsenoside Rb1) [Clavibacter michiganensis]; 1.998 µmol/min/mg (recombinant mutant E332A, pH 7.5, 35°C, substrate ginsenoside Rb1) [Clavibacter michiganensis]; 2 µmol/min/mg (recombinant mutant W512E, pH 7.5, 35°C, substrate ginsenoside Rb1) [Clavibacter michiganensis]; 2.109 µmol/min/mg (recombinant mutant L509A, pH 7.5, 35°C, substrate ginsenoside Rb1) [Clavibacter michiganensis]; 2.119 µmol/min/mg (recombinant mutant W512F, pH 7.5, 35°C, substrate ginsenoside Rb1) [Clavibacter michiganensis]; 2.135 µmol/min/mg (recombinant mutant W512A, pH 7.5, 35°C, substrate ginsenoside Rb1) [Clavibacter michiganensis]; 2.189 µmol/min/mg (recombinant wild-type enzyme, pH 7.5, 35°C, substrate ginsenoside Rb1) [Clavibacter michiganensis]; 2.22 µmol/min/mg (recombinant mutant E83A, pH 7.5, 35°C, substrate ginsenoside Rb1) [Clavibacter michiganensis]; 2.301 µmol/min/mg (recombinant mutant R199A, pH 7.5, 35°C, substrate ginsenoside Rb1) [Clavibacter michiganensis]
Function: the amino acid at position 512 in beta-glucosidase from Clavibacter michiganensis determines the regioselectivity for hydrolyzing gypenoside XVII, obtained from the GypXVII-docked homology models of beta-glucosidase. Homology modeling of Clavibacter michiganensis beta-glucosidase based on the crystal structure of beta-D-glucan exohydrolase from Hordeum vulgare (PDB ID 1EX1) as a template [Clavibacter michiganensis]
Variants: E332A (site-directed mutagenesis, mutation of a potential catalytic residue, the mutant shows decreased activity with ginsenoside Rb1 and decreased activity with gypenoside XVII compared to the wild-type enzyme) [Clavibacter michiganensis]; E83A (site-directed mutagenesis, mutation of a potential catalytic residue, the mutant shows increased activity with ginsenoside Rb1 and decreased activity with gypenoside XVII compared to the wild-type enzyme) [Clavibacter michiganensis]; H238A (site-directed mutagenesis, mutation of a potential catalytic residue, the mutant shows decreased activity with ginsenoside Rb1 and decreased activity with gypenoside XVII compared to the wild-type enzyme) [Clavibacter michiganensis]; L509A (site-directed mutagenesis, mutation of a potential catalytic residue, the mutant shows slightly decreased activity with ginsenoside Rb1 and decreased activity with gypenoside XVII compared to the wild-type enzyme) [Clavibacter michiganensis]; the hydrolytic pathways of enzyme mutants E83A, R131A, R199A, H238A, E332A, and L509A convert GypXVII to GypLXXV, showing the same regioselectivity as the wild-type enzyme. But mutant W512A converts GypXVII to GypLXXV and F2 (cf. EC 3.2.1.193), indicating that the variant simultaneously hydrolyzes the inner glucose linked to the C-3 position and the outer glucose linked to the C-20 position in GypXVII. Mutant W512F variant enzyme containing an aromatic side chain converts GypXVII as a substrate to GypLXXV, while mutant W512R containing a positively charged side chain converts GypXVII to F2 [Clavibacter michiganensis]; R131A (site-directed mutagenesis, mutation of a potential catalytic residue, the mutant shows decreased activity with ginsenoside Rb1 and decreased activity with gypenoside XVII compared to the wild-type enzyme) [Clavibacter michiganensis]; R199A (site-directed mutagenesis, mutation of a potential catalytic residue, the mutant shows increased activity with ginsenoside Rb1 and decreased activity with gypenoside XVII compared to the wild-type enzyme) [Clavibacter michiganensis]; W331A (site-directed mutagenesis, mutation of a potential catalytic residue, inactive mutant) [Clavibacter michiganensis]; W512A (site-directed mutagenesis, mutation of a potential catalytic residue, the mutant shows slightly decreased activity with ginsenoside Rb1 and decreased activity with gypenoside XVII compared to the wild-type enzyme. Mutant W512A converts GypXVII to GypLXXV and F2 (cf. EC 3.2.1.193)) [Clavibacter michiganensis]; W512D (site-directed mutagenesis, mutation of a potential catalytic residue, the mutant shows strongly decreased activity with ginsenoside Rb1 and no activity with gypenoside XVII compared to the wild-type enzyme) [Clavibacter michiganensis]; W512E (site-directed mutagenesis, mutation of a potential catalytic residue, the mutant shows decreased activity with ginsenoside Rb1 and no activity with gypenoside XVII compared to the wild-type enzyme) [Clavibacter michiganensis]; W512F (site-directed mutagenesis, mutation of a potential catalytic residue, the mutant shows slightly decreased activity with ginsenoside Rb1 and increased activity with gypenoside XVII compared to the wild-type enzyme. Mutant W512F variant enzyme containing an aromatic side chain converts GypXVII as a substrate to GypLXXV) [Clavibacter michiganensis]; W512K (site-directed mutagenesis, mutation of a potential catalytic residue, the mutant shows strongly decreased activity with ginsenoside Rb1 and with gypenoside XVII compared to the wild-type enzyme) [Clavibacter michiganensis]; W512R (site-directed mutagenesis, mutation of a potential catalytic residue, the mutant shows strongly decreased activity with ginsenoside Rb1 and with gypenoside XVII compared to the wild-type enzyme. mutant W512R containing a positively charged side chain converts GypXVII to F2, cf. EC 3.2.1.193) [Clavibacter michiganensis]; Y288A (site-directed mutagenesis, mutation of a potential catalytic residue, inactive mutant) [Clavibacter michiganensis]
pH optimum: 7.5 [Clavibacter michiganensis]
Temperature optimum: 35 °C [Clavibacter michiganensis]
Cloning: recombinant expression of wild-type and mutant enzymes in Escherichia coli strain ER2566 [Clavibacter michiganensis]
Names used: cf. EC 3.2.1.195, EC 3.2.1.193, and EC 3.2.1.194 [Clavibacter michiganensis]

Shin, K.; Oh, D. Classification of glycosidases that hydrolyze the specific positions and types of sugar moieties in ginsenosides (2016), Crit. Rev. Biotechnol., 36, 1036-1049 .
Organisms: Aspergillus niger, Esteya vermicola, Esteya vermicola CNU120806, Fusarium proliferatum, Fusarium proliferatum ECU2042, Fusarium sp., Panax ginseng, Sphingomonas sp., Sphingopyxis alaskensis, Terrabacter ginsenosidimutans
Natural substrates and products: ginsenoside Rb1 + H2O -> ginsenoside G17 + D-glucose [Sphingomonas sp., Sphingopyxis alaskensis]; ginsenoside Rb1 + H2O -> ginsenoside G75 + 2 D-glucose (via ginsenoside G17) [Esteya vermicola, Esteya vermicola CNU120806]; ginsenoside Rb2 + H2O -> ginsenoside C-O + D-glucose [Sphingomonas sp., Sphingopyxis alaskensis]; ginsenoside Rc + H2O -> ginsenoside C-Mc1 + D-glucose [Sphingomonas sp., Sphingopyxis alaskensis]; ginsenoside Rd + H2O -> ginsenoside C-K + 2 D-glucose (via ginsenosside F2) [Esteya vermicola, Esteya vermicola CNU120806]; ginsenoside Rd + H2O -> ginsenoside F2 + D-glucose [Sphingomonas sp., Sphingopyxis alaskensis]; ginsenoside Rg3 + H2O -> ginsenoside Rh2 + D-glucose [Fusarium sp., Fusarium proliferatum, Panax ginseng, Sphingopyxis alaskensis, Fusarium proliferatum ECU2042]; ginsenosidase type III are classified into types III-i and III-ii, which hydrolyze the outer glucose and inner glucose linked to C-3 in the PPD-type ginsenosides, respectively. Ginsenosidase type III-i converts ginsenosides Rb1, Rb2, Rc, Rd and Rg3 to G17, C-O, C-Mc1, F2 and Rh2, respectively, by hydrolyzing only the outer glucose linked to C-3 in the PPD-type ginsenosides [Aspergillus niger, Fusarium sp., Sphingomonas sp., Fusarium proliferatum, Panax ginseng, Terrabacter ginsenosidimutans, Sphingopyxis alaskensis, Esteya vermicola, Esteya vermicola CNU120806, Fusarium proliferatum ECU2042]
Substrates and products: ginsenoside Rb1 + H2O -> ginsenoside G75 + 2 D-glucose (via ginsenoside G17) [Terrabacter ginsenosidimutans]; ginsenoside Rb2 + H2O -> ginsenoside C-Y + 2 D-glucose (via ginsenoside C-O) [Terrabacter ginsenosidimutans]; ginsenoside Rb3 + H2O -> ginsenoside C-Mx + 2 D-glucose (via ginsenoside C-Mx1) [Terrabacter ginsenosidimutans]; ginsenoside Rc + H2O -> ginsenoside C-Mc + 2 D-glucose (via ginsenoside C-Mc1) [Terrabacter ginsenosidimutans]; ginsenoside Rd + H2O -> ginsenoside C-K + 2 D-glucose (via ginsenoside F2) [Esteya vermicola, Esteya vermicola CNU120806]; ginsenoside Rd + H2O -> ginsenoside C-K + 2 D-glucose (via ginsenosside F2) [Terrabacter ginsenosidimutans]; ginsenoside Rg3 + H2O -> protopanaxadiol aglycone + 2 D-glucose (via ginsenoside Rh2) [Terrabacter ginsenosidimutans]; ginsenoside Rg3 + H2O -> protopanaxadiol aglycone + 2 D-glucose (via ginsenoside Rh2, hydrolysis of the inner glucose at C-3) [Aspergillus niger]; ginsenosidase type III-i catalyzes the hydrolysis of only C-3 outer glucose in PPD-type gindenosides. Ginsenosidase type III-ii catalyzes the hydrolysis of outer and inner, or only inner glucose in PPD-type ginsenosides [Aspergillus niger, Fusarium sp., Sphingomonas sp., Fusarium proliferatum, Panax ginseng, Terrabacter ginsenosidimutans, Esteya vermicola, Esteya vermicola CNU120806, Fusarium proliferatum ECU2042]; ginsenosidase type III-i catalyzes the hydrolysis of only C-3 outer glucose in PPD-type gindenosides. Ginsenosidase type III-ii catalyzes the hydrolysis of outer and inner, or only inner glucose in PPD-type ginsenosides. beta-Glucosidase from Sphingopyxis alaskensis hydrolyzes only the outer glucose at C-3 in ginsenosides Rb1, Rb2, Rc, Rd and Rg3 to product G17, C-O, C-Mc1, F2 and Rh2, respectively, without further hydrolysis [Sphingopyxis alaskensis]
Specific activity: 2 µmol/min/mg (pH 5.0, 60°C, substrate ginsenoside Rg3) [Panax ginseng]; 76 µmol/min/mg (purified enzyme, pH 7.0, 37°C) [Terrabacter ginsenosidimutans]; 290 µmol/min/mg (purified native enzyme, pH 5.0, 50°C) [Esteya vermicola]; 309 µmol/min/mg (pH 5.5, 40°C) [Sphingopyxis alaskensis]
Function: evolution (the enzyme belongs to the glycosyl hydrolase family 1, GH1) [Sphingomonas sp., Sphingopyxis alaskensis]; evolution (the enzyme belongs to the glycosyl hydrolase family 3, GH3) [Aspergillus niger, Fusarium sp., Terrabacter ginsenosidimutans, Esteya vermicola]
Subunits: x * 51000 [Sphingopyxis alaskensis]; x * 49000 [Sphingomonas sp.]; x * 70000 [Terrabacter ginsenosidimutans]; x * 59000 [Panax ginseng]
pH optimum: 5 [Sphingomonas sp., Panax ginseng, Esteya vermicola]; 5.5 [Sphingopyxis alaskensis]; 7 [Terrabacter ginsenosidimutans]
Temperature optimum: 37 °C [Sphingomonas sp., Terrabacter ginsenosidimutans]; 40 °C [Sphingopyxis alaskensis]; 50 °C [Esteya vermicola]; 60 °C [Panax ginseng]
Purification: native enzyme [Esteya vermicola]
Names used: beta-glucosidase [Sphingomonas sp., Panax ginseng, Sphingopyxis alaskensis, Esteya vermicola]; ginsenosidase type III-ii [Aspergillus niger, Fusarium sp., Sphingomonas sp., Fusarium proliferatum, Panax ginseng, Terrabacter ginsenosidimutans, Sphingopyxis alaskensis, Esteya vermicola]

Li, J.; Li, R.; Li, N.; Zheng, F.; Dai, Y.; Ge, Y.; Yue, H.; Yu, S. Mechanism of antidiabetic and synergistic effects of ginseng polysaccharide and ginsenoside Rb1 on diabetic rat model (2018), J. Pharm. Biomed. Anal., 158, 451-460 .
Organisms: uncultured bacterium
Protein: from diabetic rat intestinal microflora via fresh feces
Natural substrates and products: during transformation of Rb1 by diabetic rat intestinal microflora, five transformed products, including ginsenoside Rd, F2, CK, gypenoside XVII (G-XVII), and LXXV (G-LXXV), as well as three transformation pathways, are identified
Substrates and products: 4-nitrophenyl-beta-D-glucopyranoside + H2O -> 4-nitrophenol + D-glucopyranose; ginsenoside F2 + H2O -> ginsenoside C-K + D-glucopyranose; ginsenoside Rb1 + H2O -> ginsenoside Rd + D-glucopyranose (cf. EC 3.2.1.192 or EC 3.2.1.195); ginsenoside Rb1 + H2O -> gypenoside XVII + D-glucopyranose; ginsenoside Rd + H2O -> ginsenoside F2 + D-glucopyranose; gypenoside LXXV + H2O -> ginsenoside C-K + D-glucopyranose (G-LXXV); gypenoside XVII + H2O -> gypenoside LXXV + D-glucose (G-XVII); gypenoside XVII + H2O -> ginsenoside F2 + D-glucopyranose (cf. EC 3.2.1.193); when a high dose of Ginseng polysaccharides is fed to diabetic rats for 15 days, the formation of intermediates, including gypenoside XVII and gypenoside LXXV is inhibited, and only one pathway (Rb1-> Rd -> F2 -> CK) is identified, cf. EC 3.2.1.192 or EC 3.2.1.195. Mass spectrometric identification of substrates and products, overview
Inhibitors (-): Ginseng polysaccharides (GP, when a high dose of GP is fed to diabetic rats for 15 days, the formation of intermediates, including gypenoside XVII and gypenoside LXXV is inhibited, and only one pathway (Rb1-> Rd -> F2 -> CK) is identified)
Function: metabolism (pathways of ginsenoside Rb1 biotransformation in diabetic rat intestinal microflora, overview. The first is Rb1 -> Rd -> F2 -> CK. The second pathway is Rb1 -> G-XVII -> G-LXXV -> CK. The third pathway is Rb1 -> G-XVII -> F2 -> CK. Ginseng polysaccharides restore the dysbiosis of intestinal flora in diabetic rats)
Temperature optimum: 37 °C (assay at)

Cui, C.; Kim, D.; Jung, S.; Kim, S.; Im, W. Enhanced production of gypenoside LXXV using a novel ginsenoside-transforming beta-glucosidase from ginseng-cultivating soil bacteria and its anti-cancer property (2017), Molecules, 22, 844-858 .
Organisms: Microbacterium sp., Microbacterium sp. Gsoil 167
Protein: L0EKQ7 (from ginseng-cultivating soil) [Microbacterium sp., Microbacterium sp. Gsoil 167]
Natural substrates and products: ginsenoside 20(S)-Rg3 + H2O -> ginsenoside 20(S)-Rh2 + D-glucopyranose [Microbacterium sp.]; ginsenoside F2 + H2O -> ginsenoside C-K + D-glucopyranose [Microbacterium sp., Microbacterium sp. Gsoil 167]; ginsenoside Rb2 + H2O -> ginsenoside C-O + D-glucopyranose [Microbacterium sp., Microbacterium sp. Gsoil 167]; gypenoside XVII + H2O -> gypenoside LXXV + D-glucose [Microbacterium sp.]
Substrates and products: 2-nitrophenyl beta-D-glucopyranoside + H2O -> 2-nitrophenol + beta-D-glucose (low activity) [Microbacterium sp., Microbacterium sp. Gsoil 167]; 4-nitrophenyl alpha-D-glucopyranoside + H2O -> 4-nitrophenol + beta-D-glucose (very low activity) [Microbacterium sp.]; 4-nitrophenyl beta-D-glucopyranoside + H2O -> 4-nitrophenol + beta-D-glucose [Microbacterium sp., Microbacterium sp. Gsoil 167]; enzyme can hydrolyze various ginsenosides, i.e. Rb1, Rb2, Rc, Rd, Rg3(S), F2, Re, Rg1, GypXVII, through various cleavage pathways, substrate specificity, overview. BglG167b cannot hydrolyze the attached sugars at C-6, but glucose moieties at C-3 [Microbacterium sp., Microbacterium sp. Gsoil 167]
Metals and ions: the enzyme activity is not affected by Na+, K+, Mg2+, and Mn2+ [Microbacterium sp.]
Inhibitors (-): Ca2+ [Microbacterium sp.]; Co2+ [Microbacterium sp.]; Cu2+ [Microbacterium sp.]; EDTA [Microbacterium sp.]; SDS [Microbacterium sp.]
Function: evolution (the enzyme shows homology with glycosyl hydrolases from family 3, GH3) [Microbacterium sp.]; metabolism (transformation pathways of ginsenosides by enzyme BglG167b, overview) [Microbacterium sp.]; enhanced production of gypenoside LXXV using a ginsenoside-transforming beta-glucosidase from ginseng-cultivating soil bacteria and its anti-cancer property. Anti-cancer effects of GypLXXV, Rg3(S), GypXVII and Rb1 on cell viability of HeLa cells, B16 cells, and MDA-MB23 cells [Microbacterium sp.]
Subunits: x * 90300, about, sequence calculation, x * 116000, about, recombinant GST-tagged enzyme BglG167b, sequence calculation [Microbacterium sp.]
pH optimum: 7 (recombinant enzyme) [Microbacterium sp.]
pH range: 5.5-9 (over 50% of maximal activity within this range, recombinant enzyme) [Microbacterium sp.]
Temperature optimum: 45 °C (recombinant enzyme) [Microbacterium sp.]
Temperature range: 30-45 °C (at 30°C and 37°C, the recombinant enzyme has 75.0% and 89.8% of the maximal activity at 45°C) [Microbacterium sp.]
pI: 4.56 (sequence calculation) [Microbacterium sp.]
pH stability: 5 (purified recombinant enzyme, 1.2% activity remaining) [Microbacterium sp.]; 6-9 (purified recombinant enzyme, over 80% activity remaining) [Microbacterium sp.]; 8.5-9 (purified recombinant enzyme, completely stable at) [Microbacterium sp.]; 10 (purified recombinant enzyme, 40% activity remaining) [Microbacterium sp.]
Thermal stability: 5-30 °C (purified recombinant enzyme, 2 h, over 90% activity remaining) [Microbacterium sp.]; 40 °C (purified recombinant enzyme, 2 h, over 80% activity remaining) [Microbacterium sp.]; 45 °C (purified recombinant enzyme, 2 h, no activity remaining, inactivation above 45°C) [Microbacterium sp.]
Cloning: BglG167b cloning and overexpression in Escherichia coli as GST-tagged enzyme, phylogenetic analysis of BglG167b [Microbacterium sp.]
Purification: recombinant GST-tagged enzyme from Escherichia coli by glutathione affinity chromatography [Microbacterium sp.]
Application: synthesis (the enzyme is applied for the production of gypenoside LXXV from gypenoside XVII at the gram-scale. The pure GypLXXV can be used for the study of anti-cancer effects against three kinds of cancer cells in vitro) [Microbacterium sp.]
Names used: BglG167b [Microbacterium sp.]; ginsenoside-transforming beta-glucosidase [Microbacterium sp.]; cf. EC 3.2.1.194 [Microbacterium sp.]

Wan, H.; Li, D. Highly efficient biotransformation of ginsenoside Rb1 and Rg3 using beta-galactosidase from Aspergillus sp. (2015), RSC Adv., 5, 78874-78879 .
Organisms: Aspergillus sp.
Substrates and products: 2-nitrophenyl beta-D-glucopyranoside + H2O -> 2-nitrophenol + beta-D-glucose; 4-nitrophenyl beta-D-glucopyranoside + H2O -> 4-nitrophenol + beta-D-glucose; ginsenoside Rb1 + H2O -> ginsenoside Rd + D-glucopyranose (cf. EC 3.2.1.192); ginsenoside Rd + H2O -> ginsenoside F2 + D-glucopyranose; ginsenoside Rg3 + H2O -> ginsenoside Rh2 + D-glucopyranose; beta-galactosidase from Aspergillus sp. displays beta-glucosidase activity, which is responsible for its ability to transform major ginsenoside Rb1 to rare ginsenoside F2 and to ginsenoside Rg3 via ginsenoside Rd. Ginsenoside Rg3 can be selectively hydrolyzed and only Rh2 is obtained with this beta-galactosidase. Before hydrolysis, an Rg3 inclusion complex is prepared with hydroxypropyl-b-cyclodextrin (HP-beta-CD) to improve the aqueous solubility. The solubility of Rg3 increases 74.6fold, and the phase solubility curve displays a typical AL-type, which indicates the formation of a 1:1 inclusion complex. Using an enzyme loading of 500 U/g Rg3, the highest Rg3 conversion of 90.6% and Rh2 yield of 88.5% are obtained after 24 h at 60°C. Ginsenoside F2 is not converted into ginsenoside Rh2 and this is not converted into the protopanaxadiol aglycone
Specific activity: 0.014 µmol/min/mg (substrate 4-nitrophenyl beta-D-glucopyranoside, pH 5.6, 37°C); 6.54 µmol/min/mg (substrate 2-nitrophenyl beta-D-glucopyranoside, pH 5.6, 37°C)
pH optimum: 5.6 (assay at)
Temperature optimum: 37 °C (assay at)
Application: synthesis (the beta-galactosidase from Aspergillus sp. can be useful for the mass production of rare ginsenosides)
Names used: cf. EC 3.2.1.192